Coenzyme F420 biosynthesis in Frankia casuarinae (strain DSM 45818 / CECT 9043 / HFP020203 / CcI3)

Class: Cofactor biosynthesis

Member: Phosphoenolpyruvate guanylyltransferase, gene fbiD (Francci3_3616), UniProt Q2J6X4, EC 2.7.7.105
  phosphoenolpyruvate + GTP + H(+) = enolpyruvoyl-2-diphospho-5'-guanosine + diphosphate [RHEA:30519]
  Function: Guanylyltransferase that catalyzes the activation of phosphoenolpyruvate (PEP) as enolpyruvoyl-2-diphospho-5'-guanosine, via the condensation of PEP with GTP. It is involved in the biosynthesis of coenzyme F420, a hydride carrier cofactor.
  Evidence for the pathway: by sequence model
